Interrelated regulatory of CircRNA and EMT
Circular RNAs and esophageal cancer. Xiaoqing Zhang, et al. Cancer Cell Int. 2020;20:362. PMC7397661, F3

Interrelated regulatory of CircRNA and EMT. The biological role of circRNA in EMT and major interconnected regulatory networks in esophageal cancer. Several fundamental effectors including Vimentin, Cadherin, Snail and Claudin in this regulatory network. Some circRNAs via interacting with various target genes (including HMGA2, ENAH and AKT2) and β-catenin pathway promote EMT and initiate metastasis

Candidate Homo sapiens genes, from OCR of the figure and alias matching: CTNNB1, MIR599, HMGA2, ENAH, AKT2, CDH2, CDH1
